Brain-derived neurotrophic factor (BDNF) signaling
Homo sapiens pathway, WikiPathways WP2380
Classified as: brain-derived neurotrophic factor signaling pathway

Brain-derived neurotrophic factor (BDNF) is a neurotrophin essential for growth, differentiation, plasticity, and survival of neurons. BDNF is also required for processes such as energy metabolism, behavior, mental health, learning, memory, stress, pain and apoptosis. BDNF is implicated in various neuronal disorders such as Alzheimer's disease, Huntington's disease, depression, and bipolar disorder.

BDNF binds to tyrosine kinase receptor known as tropomyosin-related kinase B (TrkB). It also binds with low affinity to p75 neurotrophin receptor (p75NTR). BDNF and its receptors are expressed throughout the central and peripheral nervous system.

BDNF signaling is elicited when it dimerizes and binds to TrkB, resulting in the receptor dimerization and autophosphorylation. The activation of the receptor results in its interaction with molecules such as Shp2, Shc and PLC-gamma. These molecules further interact and modify their downstream targets leading to various neuronal processes. BDNF activates the signaling cascades such as PLC/PKC, PI3K/Akt, Ras/Erk, AMPK/ACC and NFκB pathways. BDNF through PLC/PKC pathway leads to release of intracellular calcium and regulation of synaptic plasticity. It also maintains synaptic plasticity through cAMP/PKA signaling. Activation of PI3K/Akt pathway through BDNF/TrkB interaction inhibits cell apoptosis by decreasing the expression of BIM. However, BDNF/p75NTR interaction activates JNK through TRAF6, which leads to apoptosis. Activation of JNK3 also leads to proteolytic cleavage of the p75NTR by TACE. PI3K/Akt also leads to activation of mTOR pathway and subsequently protein synthesis. Ras/Erk signaling is involved in cell proliferation, differentiation and protection of neurons. BDNF also leads to neuronal survival through Erk5/Mef pathway. Phosphorylation of synapsin by Erk1/2 leads to neurotransmitter release. BDNF signaling leads to nitric oxide production through NFκB pathway. BDNF induces neurite outgrowth through activation of JAK/STAT, Rac, and Cdc42 pathways. BDNF enhances oxidation of fat through AMPK mediated inhibition of ACC. It also plays role in microtubule assembly through inhibition of GSK3-beta. It leads to oxidative neuronal necrosis through activation of NCF molecules. BDNF also regulates the surface expression of AMPA and NMDA receptors. BDNF also regulates the expression of genes leading to processes such as differentiation of dendrites and calcification of cementoblast-like cells.

Proteins on this pathway have targeted assays available via the CPTAC Assay Portal.

Interactions:
- GRIA1 {P} leads to Selective postsynaptic development (dashed line)
- NTRK2 {K811, Y723} leads to CTNNB1 {Y654} + (SH2B2 {P}, SH2B (SH2B1) {P}) + TIAM1 {Y829} + (CDK5R1, CDK5 {Y15}) + NCAM1 {Y734}
- NTRK2 {K811, Y723} leads to CDK5 dependent regulation of CDC42 activity + Endocytosis- dependent + (NCF2, NCF1) + MAPK14 {T180, Y182} + PTK2B {Y402} + (PRKAA2 {T172}, PRKAA1 {T196}) (dashed line)
- CTNNB1 {Y654} leads to Axonal growth and branching (dashed line)
- CDK5 dependent regulation of CDC42 activity leads to CDC42 (dashed line)
- CDC42 leads to Lamellipodia formation and increased neurite outgrowth (dashed line)
- NTRK1 {P} leads to CTNNB1 {Y654}
- vesicle -- BDNF
- vesicle -- NGF
- NGF leads to BDNF
- vesicle -- NTF3
- NTF3 leads to BDNF
- NGFR leads to TRAF6
- NGFR leads to MAP3K1 (dashed line)
- TRAF6 leads to NTRK2 {K811, Y723}
- TRAF6 leads to IKK (IKK2 (IKBKB), IkkG (IKBKG), IKK1 (CHUK)) (dashed line)
- TRAF6 leads to (MAPK9 {P}, MAPK8 {P}) (dashed line)
- IKK (IKK2 (IKBKB), IkkG (IKBKG), IKK1 (CHUK)) leads to NFKBIA {S32, S36} (dashed line)
- NFKBIA {S32, S36} leads to Degradation (dashed line)
- NFKBIA {S32, S36} leads to NFKB1
- NFKBIA {S32, S36} leads to RELA {S529}
- NFKB1 leads to NFKB1 (dashed line)
- RELA {S529} leads to RELA {S529} (dashed line)
- RELA {S529} -- NFKB1 + Nitric oxide production + Human airway smooth muscle cell proliferation
- (MAPK9 {P}, MAPK8 {P}) leads to JUN {P} (dashed line)
- JUN {P} leads to Apoptosis (dashed line)
- MAP3K1 leads to MAPK10 {P} (dashed line)
- MAPK10 {P} leads to ADAM17 + ط®آ³-secretase complex (dashed line)
- MAPK10 {P} leads to JUN {P} (dashed line)
- ADAM17 leads to NGFR
- NTRK3 leads to CTNNB1 {Y654}
- NTRK2 {Y722, S495} leads to (GRIA2, GRIA1 {P}, GRIA3) + (SHC2, SHC3 {P}, SHC4 {P}) + NTRK2 {K811, Y723} + JAK2 {P} + (KCNA3 {P}, KCNN2 {P}) + RAB3A {GTP} + SRC + (IRS2 {P}, IRS1 {P}) + cAMP (also taking part, side not shown in the drawing: PM; promoted by (PIK3R1, PIK3R2, PIK3CA (PIK3R2)); with Dissociation; this step inhibits Inhibition; dashed line)
- NTRK2 {Y722, S495} inhibits CNR1
- NTRK2 {Y722, S495} leads to PLCG1 {Y783} + SQSTM1 + PTPN11 {P} + PTPRF + SHC1 {P}
- (GRIA2, GRIA1 {P}, GRIA3) leads to DLG1
- PLCG1 {Y783} leads to PIP2 (dashed line)
- PIP2 leads to IP3
- PIP2 leads to DAG
- IP3 leads to Ca2+ (dashed line)
- Ca2+ leads to NSF (dashed line)
- Ca2+ leads to Calmodulin (dashed line)
- NSF leads to GRIA2
- GRIA2 leads to GRIP1
- Calmodulin leads to CAMKK (dashed line)
- CAMKK leads to (CAMK4 {P}, CAMK2 (CAMK2A) {P}, CAMK1 {T177})
- (CAMK4 {P}, CAMK2 (CAMK2A) {P}, CAMK1 {T177}) leads to Calcineurin (dashed line)
- (CAMK4 {P}, CAMK2 (CAMK2A) {P}, CAMK1 {T177}) leads to CREB1 {S133} (dashed line)
- Calcineurin leads to NFATC4 (dashed line)
- NFATC4 leads to NFATC4 (dashed line)
- NFATC4 leads to Synaptic plasticity (dashed line)
- CREB1 {S133} leads to CRTC1
- CRTC1 leads to Dendritic development (dashed line)
- DAG leads to PRKCD {Y311} (dashed line)
- DAG leads to PKC (dashed line)
- PRKCD {Y311} leads to (CDK5R1, CDK5 {Y15}) (dashed line)
- (CDK5R1, CDK5 {Y15}) leads to NTRK2 {Y722, S495}
- (CDK5R1, CDK5 {Y15}) leads to Radial migration of cortical neurons (dashed line)
- PKC leads to GRIN2B {P} (dashed line)
- PKC leads to MARCKS {P}
- PKC leads to (CAMK4 {P}, CAMK2 (CAMK2A) {P}, CAMK1 {T177}) (dashed line)
- PKC leads to GABRB3 {S432, S433}
- GRIN2B {P} leads to GRIA1 {P} (dashed line)
- GABRB3 {S432, S433} leads to GNB2L1 (RACK1)
- (KCNA3 {P}, KCNN2 {P}) leads to Regulation of synaptic plasticity (dashed line)
- GRIA3 leads to GRIP1
- ط®آ³-secretase complex leads to NGFR
- LINGO1 inhibits NTRK2 {K811, Y723}
- CDH2 leads to Regulation of Pre-synaptic plasticity (dashed line)
- CDH2 leads to CTNNB1 {Y654}
- Endocytosis- dependent leads to RAP1A (dashed line)
- RAP1A leads to MAP3K2 (dashed line)
- MAP3K2 leads to MAP2K5 (dashed line)
- MAP2K5 leads to MAPK7 {Y221, T219} (dashed line)
- MAPK7 {Y221, T219} leads to MAPK7 {T219, Y221} (dashed line)
- MAPK7 {T219, Y221} leads to (MEF2C, MEF2A) (dashed line)
- (MEF2C, MEF2A) leads to Cerebellar granule neuronal survival (dashed line)
- (SH2B2 {P}, SH2B (SH2B1) {P}) leads to GRB2
- GRB2 leads to FRS2 {P}
- GRB2 leads to FRS3 {P}
- GRB2 leads to PTPN11 {P}
- GRB2 leads to SOS
- FRS2 {P} leads to PTPN11 {P}
- PTPN11 {P} leads to SIRPA {P}
- SIRPA {P} leads to (PIK3R1, PIK3R2, PIK3CA (PIK3R2)) (dashed line)
- (PIK3R1, PIK3R2, PIK3CA (PIK3R2)) inhibits CASP3 (dashed line)
- CASP3 leads to Inhibition of apoptosis (dashed line)
- FRS3 {P} leads to PTPN11 {P}
- SOS leads to HRAS {GTP} (dashed line)
- HRAS {GTP} leads to RAF1 {S338} (dashed line)
- RAF1 {S338} leads to (MAP2K2 {P}, MAP2K1 {P}) (dashed line)
- (MAP2K2 {P}, MAP2K1 {P}) leads to (MAPK3 {Y204, T202}, MAPK1 {Y187, T185})
- (MAPK3 {Y204, T202}, MAPK1 {Y187, T185}) leads to SYN1 {P}
- (MAPK3 {Y204, T202}, MAPK1 {Y187, T185}) leads to RPS6KA5 {S376} (dashed line)
- (MAPK3 {Y204, T202}, MAPK1 {Y187, T185}) leads to (MAPK3 {Y204, T202}, MAPK1 {Y187, T185}) (dashed line)
- SYN1 {P} leads to Neurotransmitter release (dashed line)
- RPS6KA5 {S376} leads to BAD {S75, S99}
- BAD {S75, S99} leads to Inhibition of apoptosis (dashed line)
- (MAPK3 {Y204, T202}, MAPK1 {Y187, T185}) leads to CEBPB (CREB1) (dashed line)
- (MAPK3 {Y204, T202}, MAPK1 {Y187, T185}) leads to ELK1 {P} (dashed line)
- (MAPK3 {Y204, T202}, MAPK1 {Y187, T185}) leads to Neuronal growth, differentiation, and protection (dashed line)
- RPS6KA5 {S376} leads to CREB1 {S133}
- CEBPB (CREB1) -> FOS RNA (transcription/translation)
- ELK1 {P} -> SPP1 RNA (transcription/translation)
- (IRS2 {P}, IRS1 {P}) leads to (PIK3R1, PIK3R2, PIK3CA (PIK3R2))
- SHC1 {P} leads to GRB2
- SQSTM1 leads to TRAF6
- FYN {Y420} leads to DOCK3 {P}
- DOCK3 {P} leads to RHOG
- DOCK3 {P} inhibits GSK3B {S9} (dashed line)
- GSK3B {S9} leads to APC (dashed line)
- GSK3B {S9} leads to DPYSL2 {T514} (dashed line)
- APC leads to Microtubule assembly (dashed line)
- DPYSL2 {T514} leads to Microtubule assembly (dashed line)
- DOK5 {P} -- PTK2B {Y402} + (MAPK3 {Y204, T202}, MAPK1 {Y187, T185})
- SRC leads to IGF2BP1 {Y396} (dashed line)
- SRC leads to (STAT5B, STAT5A) (dashed line)
- IGF2BP1 {Y396} leads to Growth cone motility (dashed line)
- (STAT5B, STAT5A) leads to (STAT5B, STAT5A) (dashed line)
- (PRKAA2 {T172}, PRKAA1 {T196}) inhibits ACACB {S78}
- ACACB {S78} leads to Enhanced fat oxidation (dashed line)
- (SHC2, SHC3 {P}, SHC4 {P}) leads to KCNA3 {P}
- SHC2 leads to GRB2
- VAV3 leads to RAC1 (dashed line)
- RAC1 leads to PAK (dashed line)
- PAK leads to CFL1 {P} (dashed line)
- CFL1 {P} leads to Lamellipodia formation and increased neurite outgrowth (dashed line)
- cAMP leads to PKA (dashed line)
- PKA leads to RAB3A {GTP} (dashed line)
- PKA -> BDNF RNA (transcription/translation) (dashed line)
- RAB3A {GTP} leads to Regulation of synaptic plasticity (dashed line)
- BDNF RNA leads to BDNF RNA (dashed line)
- JAK2 {P} leads to STAT3 {P} (dashed line)
- JAK2 {P} leads to STAT1 {P} (dashed line)
- STAT3 {P} leads to Major pelvic ganglia neurite outgrowth (dashed line)
- STAT1 {P} leads to Major pelvic ganglia neurite outgrowth (dashed line)
- CY <-> EC
- TIAM1 {Y829} leads to RAC1 (dashed line)
- (NCF2, NCF1) leads to ROS (dashed line)
- ROS leads to Oxidative neuronal necrosis (dashed line)
- RANBP9 leads to (PIK3R1, PIK3R2, PIK3CA (PIK3R2)) (dashed line)
- RANBP9 leads to (MAPK3 {Y204, T202}, MAPK1 {Y187, T185}) (dashed line)
- ELMO leads to RAC1 (dashed line)
- RASGRF1 leads to HRAS {GTP} (dashed line)
- CDKL5 {P} leads to RAC1
- PIP2 leads to PIP3 (dashed line)
- PIP3 leads to PDPK1 {S241} (dashed line)
- PDPK1 {S241} leads to AKT1 {T308, S473} (dashed line)
- PDPK1 {S241} leads to (RPS6KA3 {S227, S386}, RPS6KA1 {S380, S221})
- AKT1 {T308, S473} leads to IKK (IKK2 (IKBKB), IkkG (IKBKG), IKK1 (CHUK)) (dashed line)
- AKT1 {T308, S473} leads to YBX1 {S102}
- AKT1 {T308, S473} inhibits GSK3B {S9}
- AKT1 {T308, S473} inhibits TSC2 {T1462}
- AKT1 {T308, S473} leads to BAD {S75, S99}
- AKT1 {T308, S473} leads to FOXO3 {T32, S253}
- GSK3B {S9} leads to MAPT {S198, S202, S195} (dashed line)
- GSK3B {S9} leads to EIF2S1 (dashed line)
- TSC2 {T1462} leads to MTOR {S2448} (dashed line)
- MTOR {S2448} leads to EEF2 (dashed line)
- MTOR {S2448} leads to RPS6KB1 {S447, T412, T444}
- MTOR {S2448} leads to EIF4EBP1 {T37, T46}
- RPS6KB1 {S447, T412, T444} leads to RPS6 {S236, S244, S240, S235}
- RPS6 {S236, S244, S240, S235} leads to Protein synthesis (dashed line)
- EIF4EBP1 {T37, T46} leads to EIF4E {P}
- EIF4E {P} leads to Protein synthesis (dashed line)
- EIF4E {P} leads to Release of RNG105 from RNA granules (dashed line)
- FOXO3 {T32, S253} leads to FOXO3 (dashed line)
- FOXO3 -> BCL2L11 RNA (transcription/translation)
- (RPS6KA3 {S227, S386}, RPS6KA1 {S380, S221}) leads to BAD {S75, S99}
- (RPS6KA3 {S227, S386}, RPS6KA1 {S380, S221}) leads to CREB1 {S133} (dashed line)
- KSR1 leads to (MAPK3 {Y204, T202}, MAPK1 {Y187, T185})
- PPP2CA leads to GABRB3 {S432, S433}
- CSNK2A1 leads to RELA {S529} (dashed line)
- MAPK14 {T180, Y182} leads to CREB1 {S133} (dashed line)
- CYFIP1 leads to EIF4E {P}
- vesicle -- Ligand
- CY <-> NU
- NU <-> CY
- CY -- Reduction in FOXO3 shuttle to nucleus and decrease in BIM
- BMP2 RNA leads to Calcification (dashed line)
- EGR2 RNA leads to Cortical dendrite differentiation (dashed line)
- Dissociation -- Dissociation

Also drawn, without a connecting line: BDNF; GRIN1 {P}; KCNN2 {P}; IRS1 {P}; SH2B (SH2B1) {P}; SH2B2 {P}; IRS2 {P}; SHC4 {P}; PRKAA1 {T196}; NCK1; SHC3 {P}; PRKAA2 {T172}; NCK2; VAV2 {Y172}; CDK5 {Y15}; CDK5R1; NCF1; NCF2; PIK3R1; PIK3R2; PIK3CA (PIK3R2); MAP2K1 {P}; MAPK1 {Y187, T185}; STAT5A; MAP2K2 {P}; MAPK3 {Y204, T202}; STAT5B; CAMK1 {T177}; MAPK8 {P}; MAPK9 {P}; CAMK2 (CAMK2A) {P}; CAMK4 {P}; RPS6KA1 {S380, S221}; RPS6KA3 {S227, S386}; EIF2S2; MEF2A; MEF2C; ALPL RNA; EGR1 RNA

Genes and proteins (144): VAV3, MAPK9, CDK5R1, SHC2, MAPK8, MAPK3, IKBKB, IKBKG, CHUK, BCL2L11, CYFIP1, NCK1, NCK2, SHC1, PLCG1, PTPN11, CDH2, TRAF6, CTNNB1, SQSTM1, FYN, SHC3, NGFR, NCAM1, TIAM1, LINGO1, RANBP9, DOK5, SHC4, GRB2, SIRPA, KCNA3, FRS2, GRIN2B, FRS3, DOCK3, NTRK1, RAC1, CDKL5, SORT1, NGF, BDNF, GRIA2, CREB1, NSF, RACK1, GABRB3, PPP2CA, CRTC1, KSR1, MAP2K2, MAPK1, MAP2K1, SH2B2, FOXO3, MTOR, KIDINS220, RPS6KB1, EIF4EBP1, AKT1, BAD, SH2B1, GSK3B, GRIN1, IRS2, MAPK7, IRS1, TSC2, GRIA1, CAMK4, CAMK2A, EEF2, ACACB, PRKAA2, MAPT, ELK1, IGF2BP1, PTK2B, RAF1, VAV2, CDK5, NFATC4, NCF2, NCF1, STAT5B, CDC42, CNR1, NTRK3, PIK3R1, NTF3, PDPK1, MAP3K1, ADAM17, MAPK10, HRAS, RPS6, EIF4E, PIK3R2, SRC, STAT5A, NFKB1, RELA, NFKBIA, JUN, CASP3, RPS6KA3, YBX1, RPS6KA1, RPS6KA5, CAMK1, MAPK14, RASGRF1, DPYSL2, APC, PTPRF, DLG1, GRIP1, GRIA3, RHOG, KCNN2, CFL1, PRKAA1, MAP2K5, MAP3K2, MEF2C, MEF2A, RAP1A, JAK2, STAT1, STAT3, FOS, EGR1, EGR2, MARCKS, PRKCD, NTRK2, CSNK2A1, RAB3A, SPP1, ALPL, BMP2, EIF2S1, EIF2S2, SYN1

Metabolites: IP3 (HMDB0001143), PIP2 (Wikidata Q3083814), DAG (CHEBI:18035), PIP3 (CHEBI:16618), cAMP (CHEBI:17489)

Diagram labels: Brain-derived neurotrophic factor signaling pathway; Autocrine signaling; p75 NTR; Regulation of surface expression of AMPA receptors; In secretory granules; Neurite outgrowth; membrane bound; Reduction in phosphorylation; LEGEND; Protein; mRNA; Enzyme complex; Protein-protein interaction; Leads to through multiple reactions; Positive regulation of gene expression; Auto catalysis; Phosphorylation; Dephosphorylation; Ubiquitination; Proteolytic cleavage; Transport; PTM state; Induced activation; Molecule; Small molecule; Translocation; Plasma membrane; Cytoplasm; Nucleus; Extracellular